ATIAS_PATHOGEN_NETWORK_CLUSTER_2
Arabidopsis thaliana, PlantGSEA

Enriched GO terms:kinase activity; plasma membrane from  Atias et al. BMC Syst Biol. 2009; 3: 86

Collection: other

Genes (72):
- ACA.l (autoinhibited Ca2+/ATPase II)
- ADR1-L2 (ADR1-like 2)
- AMT2 (ammonium transporter 2)
- AP4.3A (protein kinase family protein)
- APK2B (protein kinase 2B)
- AT1G03290 (ELKS/Rab6-interacting/CAST family protein)
- AT1G15260 (LOW protein: ATP-dependent RNA helicase-like protein)
- AT1G18210 (Calcium-binding EF-hand family protein)
- AT1G18390 (Serine/Threonine kinase family catalytic domain protein)
- AT1G22180 (Sec14p-like phosphatidylinositol transfer family protein)
- AT1G49050 (Eukaryotic aspartyl protease family protein)
- AT1G65690 (Late embryogenesis abundant (LEA) hydroxyproline-rich glycoprotein family)
- AT1G67800 (Copine (Calcium-dependent phospholipid-binding protein) family)
- AT1G67850 (lysine ketoglutarate reductase trans-splicing protein (DUF707))
- AT2G02370 (SNARE associated Golgi protein family)
- AT2G19130 (S-locus lectin protein kinase family protein)
- AT2G37110 (PLAC8 family protein)
- AT2G40270 (Protein kinase family protein)
- AT3G20510 (Transmembrane proteins 14C)
- AT3G45040 (phosphatidate cytidylyltransferase family protein)
- AT3G50910 (netrin receptor DCC)
- AT3G54150 (S-adenosyl-L-methionine-dependent methyltransferases superfamily protein)
- AT3G55470 (Calcium-dependent lipid-binding (CaLB domain) family protein)
- AT3G57280 (Transmembrane proteins 14C)
- AT3G63380 (ATPase E1-E2 type family protein / haloacid dehalogenase-like hydrolase family protein)
- AT4G20830 (FAD-binding Berberine family protein)
- AT4G25900 (Galactose mutarotase-like superfamily protein)
- AT4G34180 (Cyclase family protein)
- AT4G38550 (phospholipase-like protein (PEARLI 4) family protein)
- AT5G18310 (ubiquitin hydrolase)
- AT5G18470 (Curculin-like (mannose-binding) lectin family protein)
- AT5G21090 (Leucine-rich repeat (LRR) family protein)
- AT5G37070 (hypothetical protein (Protein of unknown function, DUF538))
- AT5G52750 (Heavy metal transport/detoxification superfamily protein)
- AT5G52760 (Copper transport protein family)
- AT5G54860 (Major facilitator superfamily protein)
- AtIPCS2 (Inositol phosphorylceramide synthase 2)
- CDPK1 (calcium-dependent protein kinase 1)
- CRLK2 (Protein kinase superfamily protein)
- CYP71B23 (cytochrome P450, family 71, subfamily B, polypeptide 23)
- CZF1 (zinc finger (CCCH-type) family protein)
- DHNAT1 (Thioesterase superfamily protein)
- ERO1 (endoplasmic reticulum oxidoreductins 1)
- EXO70B2 (exocyst subunit exo70 family protein B2)
- GILP (GSH-induced LITAF domain protein)
- GLP5 (germin-like protein 5)
- GUN4 (protein GENOMES UNCOUPLED 4)
- HIR2 (SPFH/Band 7/PHB domain-containing membrane-associated protein family)
- HR4 (homolog of RPW8 4)
- HSF A4A (heat shock transcription factor A4A)
- Kin3 (Protein kinase superfamily protein)
- LOH2 (LAG1 homologue 2)
- LRR XI-23 (Leucine-rich receptor-like protein kinase family protein)
- MEE62 (Leucine-rich repeat protein kinase family protein)
- MLO2 (Seven transmembrane MLO family protein)
- MPK11 (MAP kinase 11)
- MYB51 (myb domain protein 51)
- NAC053 (NAC domain containing protein 53)
- NHL3 (NDR1/HIN1-like 3)
- PLA2A (phospholipase A 2A)
- PLL4 (poltergeist like 4)
- PLL5 (pol-like 5)
- RIPK (Protein kinase superfamily protein)
- RLK (receptor-like kinase)
- RPK1 (receptor-like protein kinase 1)
- SDR3 (NAD(P)-binding Rossmann-fold superfamily protein)
- SNAP33 (soluble N-ethylmaleimide-sensitive factor adaptor protein 33)
- SS1 (Glycogen/starch synthases, ADP-glucose type)
- TET8 (tetraspanin8)
- TIFY8 (TIFY domain protein 8)
- UCP5 (uncoupling protein 5)
- WRKY25 (WRKY DNA-binding protein 25)
